Mitochondrial cAMP signalosomes
Subcellular Organization of the cAMP Signaling Pathway. Manuela Zaccolo, et al. Pharmacol Rev. 2021 Jan;73(1):278-309. PMC7770493, F2

Mitochondrial cAMP signalosomes. Multiple cAMP signalosomes localize to the mitochondria. Red gradients illustrate cAMP. The MOM is permeable to cytosolic cAMP, whereas the MIM is not. In the matrix, AC10 generates the second messenger locally. For the individual protein components of the signalosomes, see the main text. GK, glucokinase; P, phosphate group; PTPD1, protein tyrosine phosphatase D1; SAM50, sorting and assembly machinery component; StAR, steroidogenesis acute regulatory protein; TSPO, translocator protein; VDAC-1, voltage-dependent anion channel 1.

Automatic matches of the figure's words to Homo sapiens gene names (unchecked): BAD, AKAP1, STAR, CHCHD3, SRC, TSPO, PDE4A, MTX2, RAB32
